Kinetic measurements of one enzymatic reaction
Cupriavidus necator: nitric oxide dioxygenase (EC 1.14.12.17), hmp (P39662). Source: Nitric-oxide dioxygenase activity and function of flavohemoglobins. sensitivity to nitric oxide and carbon monoxide inhibition (PMID 10922365).
  - forward direction; cofactor FAD; pH 7.8, 37 °C; concentration(O2) 0.0002 M, concentration(FAD) 1e-06 M, concentration(Nitric oxide) 1.8e-06 M, kcat 0 to 0.2 s^-1, concentration(NADPH) 0 to 0.001 M
Escherichia coli: nitric oxide dioxygenase (EC 1.14.12.17), hmp (P24232). Source: Steady-state and transient kinetics of Escherichia coli nitric-oxide dioxygenase (flavohemoglobin). The B10 tyrosine hydroxyl is essential for dioxygen binding and catalysis (PMID 10777548).
  - forward direction; cofactor FAD, Heme; recombinant; pH 7.8, 20 °C; concentration(Nitric oxide) 1.8e-06 M, concentration(NADPH) 1e-05 to 0.001 M, concentration(FAD) 1e-06 M, concentration(O2) 0.00026 M, Km(NADPH) 0.00018 M
  - forward direction; cofactor FAD, Heme; recombinant; pH 7.8, 37 °C; concentration(FAD) 1e-06 M, concentration(O2) 2.5e-05 to 0.0002 M, concentration(Nitric oxide) 1e-06 M, Km(O2) 0.00018 M, concentration(NADPH) 0.0006 M
Escherichia coli: nitric oxide dioxygenase (EC 1.14.12.17), hmp (P24232). Source: Nitric-oxide dioxygenase activity and function of flavohemoglobins. sensitivity to nitric oxide and carbon monoxide inhibition (PMID 10922365).
  - forward direction; cofactor FAD; pH 7.8, 37 °C; concentration(NADPH) 0 to 0.001 M, concentration(FAD) 1e-06 M, concentration(Nitric oxide) 1.8e-06 M, concentration(O2) 0.0002 M, Km(NADPH) 0.00014 M, kcat 200 s^-1
Saccharomyces cerevisiae: nitric oxide dioxygenase (EC 1.14.12.17), YHB1 (P39676). Source: Nitric-oxide dioxygenase activity and function of flavohemoglobins. sensitivity to nitric oxide and carbon monoxide inhibition (PMID 10922365).
  - forward direction; cofactor FAD; pH 7.8, 37 °C; kcat 93 s^-1, concentration(O2) 0.0002 M, concentration(FAD) 1e-06 M, concentration(Nitric oxide) 1.8e-06 M, Km(NADPH) 0.00039 M, concentration(NADPH) 0 to 0.001 M

Reaction: NADPH + 2 O2 + 2 Nitric oxide <-> H+ + NADP+ + 2 Nitrate (SABIO-RK)
KEGG Reaction: R05725
MetaNetX Reaction: MNXR132733
Rhea Reaction: 19465